brilliant blue
Gallus gallus, Comparative Toxicogenomics Database, MeSH C006796

Effects on cell and tissue processes:
- brilliant blue results in decreased amyloid fibril formation (PMID 26970823)
- [brilliant blue results in decreased amyloid fibril formation] which affects the folding of LYZ protein (PMID 26970823)
